Pathway figure: Roles of PCSK9 in the cholesterol metabolism and inhibitors in the hepatocytes, adipocyte, and macrophages
Paper: PCSK9: A Potential Therapeutic Target for Sepsis. Yuan Yuan, et al. J Immunol Res. 2020;2020:2687692. PMC7584934, F1
Text mining of the figure suggests these Mus musculus genes: Pcsk9, Ldlr, Vldlr

Caption: Roles of PCSK9 in the cholesterol metabolism and inhibitors in the hepatocytes, adipocyte, and macrophages. PCSK9 in the hepatocytes was catalyzed in the endoplasmic reticulum, followed by secretion to the peripheral parts. Finally, it led to escorting LDL-C and LDL-R to lysosome for degradation. The PCSK9 siRNA and the antibody could trigger the decline of PCSK9 amount in the intracellular and extracellular regions. VLDL-R sequesters lipopolysaccharide into adipose tissue during sepsis, while PCSK9 could downregulate the number of VLDL-R in the adipocytes, which then affected the uptake of LPS by the adipose tissues. The PCSK9 could activate the inflammation through the TLR4-activated NF-κB signaling pathway. Some of the PCSK9 inhibitors were in clinical trials or on the market, including anti-PCSK9 antibody and siRNA.
